MNXR185373: flavin reductase (NADH)

Reaction: NADH + Flavin = Reduced-Flavins + NAD(+)
Not balanced or not checked.
Compounds:
- NADH (MNXM10; chebi:57945), C21H27N7O14P2, charge -2, SMILES NC(=O)C1=CN([C@@H]2O[C@H](COP(=O)([O-])OP(=O)([O-])OC[C@H]3O[C@@H](N4C=NC5=C4N=CN=C5N)[C@H](O)[C@@H]3O)[C@@H](O)[C@H]2O)C=CC1
- Flavin (MNXM729101; seedM:cpd11630), C12H9N4O2*, charge 0, SMILES [*]N1C2=CC(C)=C(C)C=C2N=C2C(=O)NC(=O)N=C21
- Reduced-Flavins (MNXM681093; seedM:cpd28069), C12H11N4O2*, charge 0, SMILES [*]N1C2=CC(C)=C(C)C=C2NC2C(=O)NC(=O)N=C21
- NAD(+) (MNXM8; chebi:57540), C21H26N7O14P2, charge -1, SMILES NC(=O)C1=CC=C[N+]([C@@H]2O[C@H](COP(=O)([O-])OP(=O)([O-])OC[C@H]3O[C@@H](N4C=NC5=C4N=CN=C5N)[C@H](O)[C@@H]3O)[C@@H](O)[C@H]2O)=C1
EC numbers: 1.5.1.36 (flavin reductase (NADH))

The same reaction in each source database:
- ModelSEED rxn43793: NAD + Reduced-Flavins = NADH + 2 H+ + Flavin
